sirtinol
Mus musculus, Comparative Toxicogenomics Database, MeSH C439060

Sirtinol results in decreased expression of protein:
- Col10a1, Col1a1, Col2a1 (PMID 26251326)

Sirtinol results in decreased activity of protein:
- Sirt1 (PMID 20370652)

Interactions in context:
- sirtinol inhibits the reaction [Resveratrol inhibits the reaction [Doxorubicin results in decreased phosphorylation of AKT1 protein]] (PMID 26450947)
- sirtinol inhibits the reaction [Cilostazol inhibits the reaction [APP protein results in decreased expression of and results in decreased activity of SIRT1 protein]] (PMID 24254769)
- sirtinol inhibits the reaction [Resveratrol inhibits the reaction [Doxorubicin results in increased expression of BAX protein]] (PMID 25665036, 26450947)
- sirtinol inhibits the reaction [Resveratrol inhibits the reaction [Doxorubicin results in increased activity of CASP3 protein]] (PMID 25665036, 26450947)
- sirtinol results in increased cleavage of and results in increased activity of CASP3 protein (PMID 26251326)
- sirtinol promotes the reaction [TNF protein results in increased expression of CD40 mRNA] (PMID 22717288)
- sirtinol inhibits the reaction [Cilostazol affects the expression of EP300 protein] (PMID 24254769)
- sirtinol inhibits the reaction [Resveratrol inhibits the reaction [Doxorubicin results in increased expression of EP300 protein]] (PMID 25665036)
- sirtinol inhibits the reaction [Resveratrol inhibits the reaction [Doxorubicin results in increased acetylation of FOXO1 protein]] (PMID 25665036)
- sirtinol inhibits the reaction [Resveratrol inhibits the reaction [Lipopolysaccharides results in increased secretion of IL1B protein]] (PMID 23973301)
- sirtinol inhibits the reaction [Resveratrol inhibits the reaction [Doxorubicin results in increased expression of PDK4 protein]] (PMID 26450947)
- sirtinol inhibits the reaction [Resveratrol inhibits the reaction [Doxorubicin results in decreased expression of PDPK1 protein]] (PMID 26450947)
- sirtinol inhibits the reaction [genipin inhibits the reaction [[Blood Glucose deficiency co-treated with Oxygen deficiency] results in decreased expression of PPARGC1A protein]] (PMID 28477916)
- sirtinol inhibits the reaction [genipin inhibits the reaction [[Blood Glucose deficiency co-treated with Oxygen deficiency] results in decreased expression of PRKN protein]] (PMID 28477916)
- sirtinol promotes the reaction [TNF protein results in increased acetylation of RELA protein] (PMID 22717288)
- sirtinol inhibits the reaction [Cilostazol results in increased phosphorylation of SIRT1 protein] (PMID 24254769)
- sirtinol inhibits the reaction [genipin inhibits the reaction [[Blood Glucose deficiency co-treated with Oxygen deficiency] results in decreased expression of SIRT1 protein]] (PMID 28477916)
- sirtinol inhibits the reaction [Resveratrol inhibits the reaction [Doxorubicin results in decreased activity of SIRT1 protein]] (PMID 25665036, 26450947)
- sirtinol inhibits the reaction [Resveratrol inhibits the reaction [Lipopolysaccharides results in decreased expression of SIRT1 protein]] (PMID 23973301)
- [sirtinol results in decreased activity of SIRT1 protein] which results in decreased susceptibility to Glucose (PMID 20370652)
- sirtinol inhibits the reaction [Resveratrol inhibits the reaction [Lipopolysaccharides results in increased secretion of TNF protein]] (PMID 23973301)
- sirtinol inhibits the reaction [Resveratrol inhibits the reaction [Doxorubicin results in increased expression of TRIM63 protein]] (PMID 25665036, 26450947)
- sirtinol inhibits the reaction [Resveratrol inhibits the reaction [Doxorubicin results in increased expression of TRP53 protein]] (PMID 25665036)
- sirtinol inhibits the reaction [Resveratrol inhibits the reaction [Doxorubicin results in increased expression of USP7 protein]] (PMID 25665036)

Effects on cell and tissue processes:
- sirtinol inhibits the reaction [Resveratrol inhibits the reaction [Doxorubicin results in increased apoptotic process]], in Muscles (PMID 26450947)
- sirtinol results in decreased cartilage development, in Embryo, Mammalian, Extremities (PMID 26251326)
- sirtinol results in decreased embryonic limb morphogenesis, in Embryo, Mammalian (PMID 26251326)
- sirtinol inhibits the reaction [Resveratrol inhibits the reaction [Doxorubicin results in increased positive regulation of apoptotic DNA fragmentation]], in Heart (PMID 25665036)
- sirtinol inhibits the reaction [Resveratrol inhibits the reaction [Doxorubicin results in increased positive regulation of proteasomal protein catabolic process]], in Heart (PMID 25665036)
- sirtinol inhibits the reaction [genipin inhibits the reaction [[Blood Glucose deficiency co-treated with Oxygen deficiency] inhibits the reaction [Adenosine Monophosphate results in increased positive regulation of protein serine/threonine kinase activity]]], in Liver (PMID 28477916)
- sirtinol inhibits the reaction [Resveratrol inhibits the reaction [Doxorubicin results in increased positive regulation of protein ubiquitination]], in Heart (PMID 25665036)
- sirtinol inhibits the reaction [Resveratrol inhibits the reaction [Doxorubicin results in increased protein ubiquitination]], in Muscles (PMID 26450947)
